Origins of unconventional metabolites with potential for chromatin regulation
Unconventional metabolites in chromatin regulation. Liubov Gapa, et al. Biosci Rep. 2022 Jan 28;42(1):BSR20211558. PMC8777195, F2

Chromatin-regulating metabolites (highlighted with colored boxes) originate from many cellular processes—including carbohydrate (green), lipid (yellow), and amino acids (orange) metabolic pathways (encircled). The structural formula of the different metabolites discussed in this article are presented, with exception of AAR and PAR. Intermediate steps of biosynthetic or degradation pathways are omitted for clarity. Abbreviations: 4-ONE, 4-oxo-2-nonenal; AAR, acetyl-adenosine-diphosphate-ribose; IP, inositol polyphosphate; NAD, nicotinamide adenine dinucleotide; PAR, poly-adenosine-diphosphate-ribose; PIP, phosphatidylinositol phosphate (phosphoinositide); PPP, pentose phosphate pathway; S1P, sphingosine-1-phosphate; TCA, tricarboxylic acid; UDP-GlcNAc, uridine diphosphate N-acetylglucosamine.
